Ortholog: Orthopoxvirus envelope protein A28
KEGG ortholog K21529
Symbol: A28L

Pathways
- Virion - Orthopoxvirus (map03268)

Functional classification
- KEGG Orthology (KO) > Brite Hierarchies > Viral protein families > Viral proteins
- KEGG Orthology (KO) > Brite Hierarchies > Viral protein families > Viral fusion proteins
- Viral proteins > dsDNA viruses > Poxviridae
- Viral fusion proteins > Unclassified viral fusion proteins > Poxviridae

References
- Amegadzie BY et al. Identification, sequence, and expression of the gene encoding a Mr 35,000 subunit of the vaccinia virus DNA-dependent RNA polymerase. J Biol Chem 266:13712-8 (1991) PMID:1856205
- Senkevich TG et al. Vaccinia virus entry into cells is dependent on a virion surface protein encoded by the A28L gene. J Virol 78:2357-66 (2004) doi:10.1128/JVI.78.5.2357-2366.2004
